Organism: Homo sapiens

Steps, following the curated links (steps without a link are placed after those that make their inputs):

Step 1. CRPPA dimer transfers cytidylyl to Rbt5P
CTP + RboP + H+ => PPi + CDP-ribitol
Compartment: cytosol
Catalyst: CRPPA dimer, D-ribitol-5-phosphate cytidylyltransferase activity (EC 2.7.7.40)
D-ribitol-5-phosphate cytidylyltransferase (CRPPA) homodimer transfers a cytidylyl moiety from CTP to D-ribitol 5-phosphate (Rbt5P), forming CDP-ribitol and diphosphate (Riemersma et al., 2015; Praissman et al., 2016). Mutations in CRPPA can cause forms of muscular dystrophy (MDDGA7, MIM:614643, Willer et al., 2012; MDDGC7, MIM:616052, Tasca et al., 2013). It is unclear which process provides the small amounts of Rbt5P needed for alpha-DAG1 glycosylation. It is possible that FGGY kinase, which has some activity against ribitol, plays this role so could provide Rbt5P (Singh et al., 2017).
Where:
  RboP = D-ribitol 5-phosphate(2-)
  CRPPA dimer = complex of 2 CRPPA
PMID: 22522420, 23390185, 27130732, 26687144, 27909055
Followed by: step 2

Step 2. SLC35A1,4 import CDP-ribitol
CDP [Golgi lumen] + CDP-ribitol [cytosol] => CDP [cytosol] + CDP-ribitol [Golgi lumen]
Catalyst: SLC35A1,4 [Golgi membrane], pyrimidine nucleotide transmembrane transporter activity
Both CMP-sialic acid transporter SLC35A1 and UDP-sugar transporter protein SLC35A4 transport CDP-ribitol from cytosol into the Golgi, in exchange for one molecule of CDP (Ury et al., 2021).
Where:
  SLC35A1,4 = any of SLC35A1, SLC35A4
PMID: 34015330
Followed by: step 5, step 4

Step 3. Glycosylated alpha-DAG1 localizes to Golgi
GalNAc-GlcNAc-Man6P-DAG1 [endoplasmic reticulum lumen] => Core M3-DAG1 [Golgi lumen]
Alpha-dystroglycan (DAG1) modified on one or more threonine residues with the core M3 trisaccharide linker GalNAc-GlcNAc-ManP is transported by COPII vesicles from ER to Golgi (reviewed in Watson & Stevens, 2005; Gomez-Navarro & Miller, 2016; Tang & Ginsburg, 2023).
Where:
  GalNAc-GlcNAc-Man6P-DAG1: with O-mannosyl-L-threonine at 367, O-mannosyl-L-threonine at 423, O-mannosyl-L-threonine at 481
  Core M3-DAG1: with O-mannosyl-L-threonine at 367, O-mannosyl-L-threonine at 423, O-mannosyl-L-threonine at 481
PMID: 27903609, 36594468, 15979504
Follows, from another pathway: POMK 6-phosphorylates mannose in GalNAc-GlcNAc-Man-DAG1
Followed by: step 4
Leads on, in another pathway, to: POMGNT1 transfers GlcNAc from UDP-GlcNAc to Man-O-Ser-DAG1

Step 4. FKTN transfers RboP to GalNAc-GlcNAc-ManP-DAG1
Core M1,2,3-DAG1 + CDP-ribitol => H+ + CMP + RboP-GalNAc-GlcNAc-Man6P-DAG1
Compartment: Golgi lumen
Catalyst: FKRP:FKTN:RXYLT1 [Golgi membrane], phosphotransferase activity, for other substituted phosphate groups (active unit: FKTN) (EC 2.7.8)
The ribitol-5-phosphate transferase FKTN subunit of the FKRP:FKTN:RXYLT1 complex transfers ribitol-5-phosphate (RboP) from CDP-ribitol to the terminal N-acetylgalactosamine (GalNAc) moiety of the core M3 trisaccharide linker glycan present as O-mannosyl modifications in alpha-dystroglycan (DAG1) (Kanagawa et al., 2016; Nishihara et al., 2018). Mutations in FKTN can cause muscular dystrophy-dystroglycanopathies of varying severity (MDDGA4, MIM:253800, Kondo-Iida et al., 1999; MDDGB4, MIM:613152, Beltran-Valero de Bernabe et al., 2003; MDDGC4, MIM:611588, Godfrey et al., 2006).
Binding of FKTN to POMGNT1 (which itself binds to the trisaccharide linker) is a prerequisite for the formation of the FKRP:FKTN:RXYLT1 complex (Xiong et al., 2006; Kuwabara et al., 2016). Mutations in POMGNT1 can cause muscular dystrophy-dystroglycanopathies of varying severity (MDDGA3, MIM:253280, Yoshida et al., 2001; MDDGB3, MIM:613151, Biancheri et al., 2006; MDDGC3, MIM:613157, Clement et al., 2008).
Where:
  Core M1,2,3-DAG1: with O-mannosyl-L-threonine at 423, O-mannosyl-L-threonine at 481, O-mannosyl-L-threonine at 367
  CMP = cytidine 5'-monophosphate(2-)
  RboP-GalNAc-GlcNAc-Man6P-DAG1: with O-mannosyl-L-threonine at 367, O-mannosyl-L-threonine at 423, O-mannosyl-L-threonine at 481
  FKRP:FKTN:RXYLT1 = complex of RXYLT1, FKRP dimer, FKTN
  FKRP dimer = complex of 2 FKRP, 2 Mg2+
PMID: 10545611, 18195152, 17030669, 27493216, 29477842, 26923585, 17044012, 11709191, 14627679, 17034757
Follows, from another pathway: POMT1:POMT2 transfers Man from Dol-P-Man to DAG1(30-653); MGAT5B transfers GlcNAc from UDP-GlcNAc to GlcNAc-Man-DAG1
Followed by: step 5

Step 5. FKRP dimer transfers RboP to matriglycan chain
RboP-GalNAc-GlcNAc-Man6P-DAG1 + CDP-ribitol => H+ + CMP + RboP-RboP-GalNAc-GlcNAc-Man6P-DAG1
Compartment: Golgi lumen
Catalyst: FKRP:FKTN:RXYLT1 [Golgi membrane], phosphotransferase activity, for other substituted phosphate groups (active unit: FKRP dimer) (EC 2.7.8)
The ribitol-5-phosphate transferase FKRP:Mg2+ dimer subunit of the FKRP:FKTN:RXYLT1 complex transfers ribitol-5-phosphate (RboP) from CDP-ribitol to the terminal RboP moiety of growing matriglycan chains present as O-mannosyl modifications in alpha-dystroglycan (DAG1) (Kanagawa et al., 2016; Nishihara et al., 2018; Kuwabara et al., 2020). Mutations in FKRP can cause muscular dystrophy-dystroglycanopathies of varying severity (MDDGA5, MIM:613153, Beltran-Valero de Bernabe et al., 2004; MDDGB5, MIM:606612, Brockington et al., 2001a; MDDGC5, MIM:607155, Brockington et al., 2001b).
Where:
  RboP-RboP-GalNAc-GlcNAc-Man6P-DAG1: with O-mannosyl-L-threonine at 367, O-mannosyl-L-threonine at 423, O-mannosyl-L-threonine at 481
PMID: 31949166, 29477842, 11592034, 26923585, 11741828, 15121789
Followed by: step 6

Step 6. RXYLT1 transfers initial Xyl to matriglycan chain
UDP-Xyl + RboP-RboP-GalNAc-GlcNAc-Man6P-DAG1 => H+ + Xyl-RboP-RboP-GalNAc-GlcNAc-Man6P-DAG1 + UDP
Compartment: Golgi lumen
Catalyst: FKRP:FKTN:RXYLT1 [Golgi membrane], ribitol beta-1,4-xylosyltransferase activity (active unit: RXYLT1)
The ribitol-5-phosphate xylosyltransferase 1 (RXYLT1) subunit of the FKRP:FKTN:RXYLT1 complex transfers xylose (Xyl) to the terminal RboP moiety of growing matriglycan chains present as O-mannosyl modifications in alpha-dystroglycan (DAG1) (Manya et al., 2016; Nishihara et al., 2018). Mutations in RXYLT1 can cause muscular dystrophy-dystroglycanopathies (MDDGA10, MIM:615041, Vuillaumier-Barrot et al., 2012).
Where:
  UDP-Xyl = UDP-alpha-D-xylose(2-)
  Xyl-RboP-RboP-GalNAc-GlcNAc-Man6P-DAG1: with O-mannosyl-L-threonine at 367, O-mannosyl-L-threonine at 423, O-mannosyl-L-threonine at 481
PMID: 23217329, 27733679, 29477842
Followed by: step 7

Step 7. B4GAT1:LARGE transfers initial GlcA to matriglycan chain
UDP-GlcA + Xyl-RboP-RboP-GalNAc-GlcNAc-Man6P-DAG1 => H+ + GlcA-Xyl-RboP-RboP-GalNAc-GlcNAc-Man6P-DAG1 + UDP
Compartment: Golgi lumen
Catalyst: B4GAT1:LARGE [Golgi membrane], glucuronosyltransferase activity (active unit: B4GAT1:Mn2+) (EC 2.4.1.17)
Beta-1,4-glucuronyltransferase 1 (B4GAT1) subunit of the B4GAT1:LARGE complex transfers a glucuronyl (GlcA) moiety from UDP-GlcA to the first Xyl moiety of growing matriglycan chains on alpha-dystroglycan (Bao et al., 2009; Praissman et al., 2014; Willer et al., 2014). Mutations in B4GAT1 can cause muscular dystrophy-dystroglycanopathies (MDDGA13, MIM:615287, Buysse et al., 2013).
Where:
  UDP-GlcA = UDP-alpha-D-glucuronate(3-)
  GlcA-Xyl-RboP-RboP-GalNAc-GlcNAc-Man6P-DAG1: with O-mannosyl-L-threonine at 367, O-mannosyl-L-threonine at 423, O-mannosyl-L-threonine at 481
  B4GAT1:LARGE = complex of LARGE1,2, B4GAT1:Mn2+
  LARGE1,2 = any of LARGE2, LARGE1
  B4GAT1:Mn2+ = complex of Mn2+, N-acetyllactosaminide beta-1,3-N-acetylglucosaminyltransferase (B4GAT1)
PMID: 25279697, 23359570, 19587235, 25279699
Followed by: step 8

Step 8. LARGE1,2 elongates matriglycan chain with Xyl
GlcA-Xyl-RboP-RboP-GalNAc-GlcNAc-Man6P-DAG1 + UDP-Xyl => H+ + Xyl-GlcA-Xyl-RboP-RboP-GalNAc-GlcNAc-Man6P-DAG1 + UDP
Compartment: Golgi lumen
Catalyst: B4GAT1:LARGE [Golgi membrane], UDP-xylosyltransferase activity (active unit: LARGE1,2)
Xylosyl- and glucuronyltransferase 1 (LARGE1) and 2 (LARGE2) are possible subunits of the B4GAT1:LARGE complex. They transfer a xylosyl moiety from UDP-Xyl to the terminal GlcA moiety of growing matriglycan chains on alpha-dystroglycan (Inamori et al., 2012, Inamori et al., 2013). Mutations in LARGE1 can cause muscular dystrophy-dystroglycanopathies (MDDGB6, MIM:608840, Longman et al., 2003).
Where:
  Xyl-GlcA-Xyl-RboP-RboP-GalNAc-GlcNAc-Man6P-DAG1: with O-mannosyl-L-threonine at 367, O-mannosyl-L-threonine at 423, O-mannosyl-L-threonine at 481
PMID: 23125099, 12966029, 22223806
Followed by: step 9

Step 9. LARGE1,2 elongates matriglycan chain with GlcA
UDP-GlcA + Xyl-GlcA-Xyl-RboP-RboP-GalNAc-GlcNAc-Man6P-DAG1 => H+ + UDP + Matriglycan-DAG1
Compartment: Golgi lumen
Catalyst: B4GAT1:LARGE [Golgi membrane], glucuronosyltransferase activity (active unit: LARGE1,2) (EC 2.4.1.17)
Xylosyl- and glucuronyltransferase 1 (LARGE1) and 2 (LARGE2) are possible subunits of the B4GAT1:LARGE complex. They transfer a glucuronyl moiety from UDP-GlcA to the terminal Xyl moiety of growing matriglycan chains on alpha-dystroglycan (Inamori et al., 2012, Inamori et al., 2013). Mutations in LARGE1 can cause muscular dystrophy-dystroglycanopathies (MDDGB6, MIM:608840, Longman et al., 2003).
Where:
  Matriglycan-DAG1: with O-mannosyl-L-threonine at 367, O-mannosyl-L-threonine at 423, O-mannosyl-L-threonine at 481
PMID: 23125099, 12966029, 22223806
Followed by: step 10

Step 10. CHST10 sulfates matriglycan chain
PAPS + Matriglycan-DAG1 => 3S-Matriglycan-DAG1 + H+ + PAP
Compartment: Golgi lumen
Catalyst: CHST10 [Golgi membrane], HNK-1 sulfotransferase activity (EC 2.8.2)
Carbohydrate sulfotransferase 10 (CHST10, HNK-1) transfers sulfate from 3'-phosphoadenylyl sulfate (PAPS) to position 3 of the terminal glucuronic acid (GlcA) moiety of growing matriglycan chains on alpha-dystroglycan. This modfication prevents further polymerization by LARGE glycosyltransferases (Sheikh et al., 2020; reviewed in Katz & Diskin).
Where:
  PAPS = 3'-phosphonato-5'-adenylyl sulfate(4-)
  3S-Matriglycan-DAG1: with O-mannosyl-L-threonine at 367, O-mannosyl-L-threonine at 423, O-mannosyl-L-threonine at 481
  PAP = adenosine 3',5'-bismonophosphate(4-)
PMID: 38516183, 32149355
Follows, from another pathway: SLC35B2,3 exchange cytosolic PAPS with Golgi PAP

Step 11. POMGNT1 catalyzes FKRP:FKTN:RXYLT1 formation
RXYLT1 + FKRP dimer + FKTN => FKRP:FKTN:RXYLT1
Compartment: Golgi membrane
Catalyst: POMGNT1:Mn2+, enzyme activator activity
Binding of FKTN to POMGNT1 (which itself binds to the trisaccharide linker) is a prerequisite for the formation of the FKRP:FKTN:RXYLT1 complex (Xiong et al., 2006; Kuwabara et al., 2016).
Where:
  POMGNT1:Mn2+ = complex of Mn2+, POMGNT1
PMID: 27493216, 17034757

Genes (12): B4GAT1, CHST10, CRPPA, DAG1, FKRP, FKTN, LARGE1, LARGE2, POMGNT1, RXYLT1, SLC35A1, SLC35A4

Pathway: Matriglycan biosynthesis on DAG1
Reactome R-HSA-9939291

Parent pathway: DAG1 glycosylations

α-Dystroglycan is a 624 aa product of the dystroglycan (DAG1) gene. As a monomer or a heterodimer with the 324 aa beta-dystroglycan it is a central component of the dystrophin-glycoprotein complex. Most of its properties like laminin binding or arenavirus receptor function (reviewed in Moriguchi & Campbell, 2015; Nickolls & Bönnemann, 2018; Katz & Diskin, 2024) are provided by matriglycan chains that are biosynthesized on threonine residues, in the mucin like domain, positions 317 455, of α-dystroglycan. Matriglycan is a glycosaminoglycan (GAG)-like polysaccharide consisting of a long linear chain of repeating [-3GlcAβ1,3Xylα1-] heterodisaccharide and two ribitolphosphate subunits connected via the trisaccharide linker GalNAc-GlcNAc-ManP (aka Core M3) to O-threonines on α-dystroglycan. At least 19 genes are involved in the biosynthesis of this modification, mutations of which have been shown to lead to α-dystroglycanopathies, rare illnesses ranging from mild muscular dystrophy to severe congenital syndromes that are characterized by progressive muscle weakness, brain abnormalities and seizures, as well as eye problems.
PMID: 25882296, 38516183, 30578246